(Gal)4 (GalNAc)1 (Glc)1 (GlcNAc)2 (LFuc)1 (Cer)1
KEGG glycan G00073

Properties:
- Mass: 1566.4 (Cer)
- Composition: (Gal)4 (GalNAc)1 (Glc)1 (GlcNAc)2 (LFuc)1 (Cer)1

Reactions:
- GDP-L-fucose + G00073 <=> GDP + G00074 (R06041, EC 2.4.1.69)
- UDP-D-galactose + G00072 <=> UDP + G00073 (R06192, EC 2.4.1.-)

Pathways:
- Glycosphingolipid biosynthesis - lacto and neolacto series (map00601)

Classification:
- Lipids > SP  Sphingolipids > SP05 Neutral glycosphingolipids > SP0505 Galbeta1-4GlcNAcbeta1-3Galbeta1-4Glc- (Neolacto series)

Cross-references:
- GlyTouCan: G33816GC
- LIPIDMAPS: LMSP0505AW00
- JCGGDB: JCGG-STR007912
